cyanase
EC 4.2.1.104
Class: Lyases > Carbon-oxygen lyases > Hydro-lyases
Systematic name: carbamate hydro-lyase
Also called: cyanate lyase; cyanate hydrolase; cyanate aminohydrolase; cyanate C-N-lyase; cyanate hydratase

## Reaction
- cyanate + hydrogencarbonate + 2 H+ = NH3 + 2 CO2 (overall reaction)
- (1a) cyanate + hydrogencarbonate + H+ = carbamate + CO2
- (1b) carbamate + H+ = NH3 + CO2 (spontaneous)

## Reactions in KEGG
- Carbamate <=> Ammonia + CO2 (R07316)
- Cyanate + HCO3- + H+ <=> Ammonia + 2 CO2 (R10079)
- Cyanate + H+ + HCO3- <=> CO2 + Carbamate (R03546)

## Substrates
- cyanate; hydrogencarbonate; H+; carbamate

## Products
- NH3; CO2; carbamate

## Pathways
- Nitrogen metabolism (map00910)
- Metabolic pathways (map01100)

## Comment
- This enzyme, which is found in bacteria and plants, is used to decompose cyanate, which can be used as the sole source of nitrogen [6,7]. Reaction (1a) can be considered an equivalent of 'cyanate + H2O = carbamate', where the water molecule is provided by the dehydration of bicarbonate to carbon dioxide [2], and hence the enzyme is classified as a hydrolase.

## Orthologs
- cyanate lyase (cynS, K01725): Arabidopsis CYN; E. coli cynS

## History
- EC 4.2.1.104 created 1972 as EC 3.5.5.3, transferred 1990 to EC 4.3.99.1, transferred 2001 to EC 4.2.1.104, modified 2007

## References
- Anderson PM. Purification and properties of the inducible enzyme cyanase. Biochemistry 19:2882-8 (1980) PMID:6994799
- Johnson WV and Anderson PM. Bicarbonate is a recycling substrate for cyanase. J Biol Chem 262:9021-5 (1987) PMID:3110153
- TAUSSIG A. The synthesis of the induced enzyme, ''cyanase'', in E. coli. Biochim Biophys Acta 44:510-9 (1960) PMID:13775509
- Taussig A. Some properties of the induced enzyme cyanase. Can J Biochem 43:1063-9 (1965) PMID:5322950
- Anderson PM et al. Reaction of the N-terminal methionine residues in cyanase with diethylpyrocarbonate. Biochemistry 33:14121-5 (1994) PMID:7947823
- Kozliak EI et al. Role of bicarbonate/CO2 in the inhibition of Escherichia coli growth by cyanate. J Bacteriol 177:3213-9 (1995) PMID:7768821
- Walsh MA et al. Structure of cyanase reveals that a novel dimeric and decameric arrangement of subunits is required for formation of the enzyme active site. Structure 8:505-14 (2000) PMID:10801492
